An enzyme

The enzyme described above: Transferred to 1.14.15.28
EC 1.14.13.221
Class: Oxidoreductases > Acting on paired donors, with incorporation or reduction of molecular oxygen > With NADH or NADPH as one donor, and incorporation of one atom of oxygen into the other donor

Comment
- Transferred entry: cholest-4-en-3-one 26-monooxygenase [(25R)-3-oxocholest-4-en-26-oate forming]. Now EC 1.14.15.28, cholest-4-en-3-one 26-monooxygenase [(25R)-3-oxocholest-4-en-26-oate forming]

History
- EC 1.14.13.221 created 2016, deleted 2018
